DIDO1: pathway-derived functional interactions
Reactome functional interaction network. Organism: Homo sapiens.

DIDO1 is acted on by [expression control] EGR1, ELF1, HNF4A, HNF4G, MAFF, MAFK, NRF1, SP2.
DIDO1 is functionally linked, without direction, to [same complex, shared input] FKBP6, HSPA2, RAD21, REC8, SMC1A, SMC1B, SMC3, STAG1, STAG2, STAG3, SYCE1, SYCE2, SYCE3, SYCP1, SYCP2, SYCP3, TEX12, UBE2I.